GTF3C5: innate immunity interactions
Curated in InnateDB. Organism: Homo sapiens.

- GTF3C5 interacts with Stat3 (physical association). pull down, epithelial cell, embryonic kidney cell line, PMID 24013128